A compound

Properties
Formula: C15H25N3O16P2
Exact mass: 565.0710
Mol weight: 565.32

Reactions
CTP + 1D-myo-Inositol 3-phosphate <=> Diphosphate + this compound (R09669, EC 2.7.7.74)
this compound + 1D-myo-Inositol 3-phosphate <=> CMP + Bis(1L-myo-inositol)-3,1'-phosphate 1-phosphate (R09670, EC 2.7.8.34)

Pathways
Inositol phosphate metabolism (map00562)
Metabolic pathways (map01100)

The compound described above: CDP-1L-myo-inositol
KEGG compound C19794

Cross-references
PubChem: 135626261
